L-valine biosynthesis in Streptomyces avermitilis (strain ATCC 31267 / DSM 46492 / JCM 5070 / NBRC 14893 / NCIMB 12804 / NRRL 8165 / MA-4680)

Class: Amino-acid biosynthesis

Sub-pathway: L-valine from pyruvate
Step 2 of 4: Ketol-acid reductoisomerase (NADP(+)), gene ilvC (SAV_2731), UniProt Q59818, EC 1.1.1.86
  (2R)-2,3-dihydroxy-3-methylbutanoate + NADP(+) = (2S)-2-acetolactate + NADPH + H(+) [RHEA:22068]
  (2R,3R)-2,3-dihydroxy-3-methylpentanoate + NADP(+) = (S)-2-ethyl-2-hydroxy-3-oxobutanoate + NADPH + H(+) [RHEA:13493]
  Cofactors: Mg(2+)
  Function: Involved in the biosynthesis of branched-chain amino acids (BCAA). Catalyzes an alkyl-migration followed by a ketol-acid reduction of (S)-2-acetolactate (S2AL) to yield (R)-2,3-dihydroxy-isovalerate. In the isomerase reaction, S2AL is rearranged via a Mg-dependent methyl migration to produce 3-hydroxy-3-methyl-2-ketobutyrate (HMKB). In the reductase reaction, this 2-ketoacid undergoes a metal-dependent reduction by NADPH to yield (R)-2,3-dihydroxy-isovalerate.
  Evidence for the pathway: by sequence model
Step 3 of 4: Dihydroxy-acid dehydratase, gene ilvD (SAV_4716), UniProt Q82E99, EC 4.2.1.9
  (2R)-2,3-dihydroxy-3-methylbutanoate => 3-methyl-2-oxobutanoate + H2O [RHEA:24809]
  (2R,3R)-2,3-dihydroxy-3-methylpentanoate => (S)-3-methyl-2-oxopentanoate + H2O [RHEA:27694]
  Cofactors: [2Fe-2S] cluster, Mg(2+)
  Evidence for the pathway: by sequence model
